Pathway figure: Golgi complex: a hub of the secretory pathway
Paper: The Golgi complex: a hub of the secretory pathway. Kunyou Park, et al. BMB Rep. 2021 May 31;54(5):246-252. PMC8167249, F3

Caption: Signaling transduction instigated by the Golgi complex. (Left) Palmitoylation of Ras obtained at the Golgi complex is required for membrane recruitment and activation of signaling pathways. Signaling pathway of N-Ras at the Golgi complex shows a sustained activity as compared to N-Ras signaling instigated from the plasma membrane. (Right) Retrograde COPI transport is regulated by KDELR-mediated PKA signaling pathway. Cargo export in TGN is regulated by SRC signaling pathway which is activated by KDELR.
